Proposed reactive oxygen species (ROS)-dependent signaling pathways for serotonin (5-HT)-induced GATA4 activation in pulmonary artery smooth muscle cells
Reactive Oxygen Species and Antioxidants in Pulmonary Hypertension. Chi-Ming Wong, et al. Antioxid Redox Signal. 2013 May 10;18(14):1789-1796. PMC3619148, F3

Proposed reactive oxygen species (ROS)-dependent signaling pathways for serotonin (5-HT)-induced GATA4 activation in pulmonary artery smooth muscle cells. 5-HT has been shown to produce hydrogen peroxide (H2O2) via 5-HT transporter (SERT) either by activating NAD(P)H oxidase (NOX) or by activating monoamine oxidase-A (MAO-A). H2O2, in turn, (i) activates MEK to phosphorylate ERK and/or (ii) activates RhoA/Rho kinase (ROCK) pathway, facilitating ERK nuclear translocation. In the nucleus, ERK then phosphorylates and activates GATA4 (–, ).
